MNXR199948: reaction in the MetaNetX namespace

Reaction: an L-alanyl-[SulM alanyl-carrier protein domain] (MNXM1562941) + H(+) (MNXM1) + AMP (MNXM728294) = a [SulM alanyl-carrier protein domain] (MNXM1563139) + L-alanyl-5'-AMP (MNXM164863)
Mass and charge balanced.

The same reaction in each source database:
- MetaCyc RXN-23290: (L-alanyl)adenylate + a [SulM alanyl-carrier protein domain] => an L-alanyl-[SulM alanyl-carrier protein domain] + AMP + H+
